6,8a-Seco-6,8a-deoxy-5-oxoavermectin ''2b'' aglycone (cpd08750) in ModelSEED biochemistry

formula C33H48O8, charge 0, mass 572.0; SMILES CC1=C[C@H]2C(=O)O[C@H]3C[C@@H](C/C=C(\C)[C@@H](O)[C@@H](C)/C=C/C=C(\C)[C@]2(O)CC1=O)O[C@]1(C3)C[C@H](O)[C@H](C)[C@@H](C(C)C)O1; InChIKey SAJJUKVDFSFJNK-LJMQVFQTSA-N

KEGG C11953

Formed in:
- 7 Malonyl-CoA + Isobutyryl-CoA + 5 Methylmalonyl-CoA <=> 13 CoA + 12 CO2 + 6,8a-Seco-6,8a-deoxy-5-oxoavermectin ''2b'' aglycone (rxn04343)
- 9 NADPH + 21 H+ + 7 Malonyl-CoA + Isobutyryl-CoA + 5 Methylmalonyl-CoA => 5 H2O + 9 NADP + 13 CoA + 12 CO2 + 6,8a-Seco-6,8a-deoxy-5-oxoavermectin ''2b'' aglycone (rxn15626)
- 9 NADPH + 21 H+ + 7 Malonyl-CoA + Isobutyryl-CoA + 5 L-methylmalonyl-CoA => 5 H2O + 9 NADP + 13 CoA + 12 CO2 + 6,8a-Seco-6,8a-deoxy-5-oxoavermectin ''2b'' aglycone (rxn15627)
Consumed in:
- NADPH + O2 + 6,8a-Seco-6,8a-deoxy-5-oxoavermectin ''2b'' aglycone => H2O + NADP + H+ + 5-Oxoavermectin ''2b'' aglycone (rxn04329, EC 1.14.-.-)